One subsystem of iAM_Pk459, a genome-scale metabolic model of Plasmodium knowlesi strain H: 55 reactions and 42 genes.
The model file names no subsystems; reactions are grouped by the subsystem or pathway that their identifiers have in BiGG, VMH, KEGG or MetaCyc, so a group may be only a fragment of its pathway.

reaction | equation | compartment | EC | gene rule | PMID
Glutathione oxidoreductase | Oxidized glutathione + H+ + NADPH <-> 2 Reduced glutathione + NADP+ | cytosol | 1.8.1.7 | (PKNH_0721800 or PKNH_1338200) or (PKNH_0721800 or PKNH_1338200) | -
GTP cyclohydrolase I | GTP + H2O -> 2-Amino-4-hydroxy-6-(erythro-1,2,3-trihydroxypropyl)dihydropteridine triphosphate + Formate + H+ | cytosol | 3.5.4.16 | PKNH_1443200 | -
Guanosine-5'-triphosphate,3'-diphosphate diphosphatase | Guanosine 3'-diphosphate 5'-triphosphate + H2O -> H+ + Phosphate + Guanosine 3',5'-bis(diphosphate) | cytosol | 3.6.1.40, 3.6.1.11 | PKNH_1356100 | -
Hydroxyethylthiazole kinase | 4-Methyl-5-(2-hydroxyethyl)-thiazole + ATP -> 4-Methyl-5-(2-phosphoethyl)-thiazole + ADP + H+ | cytosol | 2.7.1.50 | (PKNH_1136000 or PKNH_1459700) or PKNH_1122300 or PKNH_0941800 | -
Thiamine-phosphate diphosphorylase | 2-Methyl-4-amino-5-hydroxymethylpyrimidine diphosphate + 4-Methyl-5-(2-phosphoethyl)-thiazole + H+ -> Diphosphate + Thiamin monophosphate | cytosol | 2.5.1.3 | PKNH_1136000 or PKNH_1459700 | -
Thiamine-phosphate kinase | ATP + Thiamin monophosphate <-> ADP + Thiamine diphosphate | cytosol | 2.7.4.16 | PKNH_1471300 | -
Thiamin pyrophosphatase | H2O + Thiamine diphosphate -> H+ + Phosphate + Thiamin monophosphate | cytosol | 3.6.1.-, 3.6.1.15 | PKNH_1424000 | -
Acidphosphatase | 2 H2O + Thiamine diphosphate -> H+ + 2 Phosphate + Thiamin | cytosol | 3.1.3.2 | PKNH_0716000 | -
Hydroxymethylpyrimidine kinase (ATP) | 4-Amino-5-hydroxymethyl-2-methylpyrimidine + ATP -> 4-Amino-2-methyl-5-phosphomethylpyrimidine + ADP + H+ | cytosol | 2.7.1.49 | PKNH_1012600 | -
Phosphomethylpyrimidine kinase | 4-Amino-2-methyl-5-phosphomethylpyrimidine + ATP -> 2-Methyl-4-amino-5-hydroxymethylpyrimidine diphosphate + ADP | cytosol | 2.7.4.7 | PKNH_1012600 | -
6-hydroxymethyl-dihydropterin pyrophosphokinase | 6-hydroxymethyl dihydropterin + ATP -> 6-hydroxymethyl-dihydropterin pyrophosphate + AMP + H+ | cytosol | 2.7.6.3 | PKNH_1429900 | -
Dihydropteroate synthase | 4-Aminobenzoate + 6-hydroxymethyl-dihydropterin pyrophosphate -> Dihydropteroate + Diphosphate | cytosol | 2.5.1.15 | PKNH_1429900 | -
Dihydrofolate synthase | ATP + Dihydropteroate + L-Glutamate -> ADP + 7,8-Dihydrofolate + H+ + Phosphate | cytosol | 6.3.2.12, 6.3.2.17 | PKNH_1204000 | -
Dihydrofolate reductase | 7,8-Dihydrofolate + H+ + NADPH <-> NADP+ + 5,6,7,8-Tetrahydrofolate | cytosol | 1.5.1.3 | PKNH_0509600 | -
NAD kinase | ATP + NAD+ -> ADP + H+ + NADP+ | cytosol | 2.7.1.23 | PKNH_0711200 | -
Nicotinamidase | H2O + Nicotinamide <-> Nicotinate + Ammonium | cytosol | 3.5.1.19 | PKNH_0820300 | -
Nicotinic acid mononucleotide pyrophosphorylase | ATP + H2O + Nicotinate + 5-Phospho-alpha-D-ribose 1-diphosphate -> ADP + Nicotinate D-ribonucleotide + Phosphate + Diphosphate | cytosol | 6.3.4.21 | PKNH_1120700 | -
Pantothenate kinase | ATP + (R)-Pantothenate -> D-4'-Phosphopantothenate + ADP + H+ | cytosol | 2.7.1.33 | PKNH_1337400 or PKNH_0424100 | -
Phosphopantothenate-cysteine ligase | D-4'-Phosphopantothenate + CTP + L-Cysteine -> N-((R)-4-Phosphopantothenoyl)-L-cysteine + CMP + H+ + Diphosphate | cytosol | 6.3.2.5 | PKNH_0310500 or PKNH_0310500 | -
Phosphopantothenoylcysteine decarboxylase | N-((R)-4-Phosphopantothenoyl)-L-cysteine + H+ -> CO2 + Pantetheine 4'-phosphate | cytosol | 4.1.1.36 | PKNH_0504300 | -
Pantetheine-phosphate adenylyltransferase | ATP + H+ + Pantetheine 4'-phosphate -> Dephospho-CoA + Diphosphate | cytosol | 2.7.7.3 | PKNH_0103200 | -
Porphobilinogen synthase | 2 5-Amino-4-oxopentanoate -> 2 H2O + H+ + Porphobilinogen | cytosol | 4.2.1.24 | - | -
Hydroxymethylbilane synthase | H2O + 4 Porphobilinogen -> Hydroxymethylbilane + 4 Ammonium | cytosol | 2.5.1.61, 4.3.1.8 | - | -
Uroporphyrinogen-III synthase | Hydroxymethylbilane -> H2O + Uroporphyrinogen III | cytosol | 4.2.1.75 | - | -
Uroporphyrinogen decarboxylase (uroporphyrinogen III) | 4 H+ + Uroporphyrinogen III -> 4 CO2 + Coproporphyrinogen III | cytosol | 4.1.1.37 | - | -
Coproporphyrinogen oxidase (O2 required) | Coproporphyrinogen III + 2 H+ + O2 -> 2 CO2 + 2 H2O + Protoporphyrinogen IX | cytosol | 1.3.3.3 | PKNH_0940200 | -
Protoporphyrinogen oxidase (aerobic) | 1.5 O2 + Protoporphyrinogen IX -> 3 H2O + Protoporphyrin | cytosol | 1.3.3.4 | PKNH_0612500 | -
Ferrochelatase | Fe2+ + Protoporphyrin -> 2 H+ + Protoheme | cytosol | 4.99.1.1 | - | -
Riboflavin kinase | ATP + Riboflavin -> ADP + FMN + H+ | cytosol | 2.7.1.26 | PKNH_1112200 | -
FMN adenylyltransferase | ATP + FMN + H+ -> FAD + Diphosphate | cytosol | 2.7.7.2 | PKNH_0815100 | -
Thiazole phosphate synthesis | ATP + L-Cysteine + 1-deoxy-D-xylulose 5-phosphate + L-Tyrosine -> 4-Hydroxy-benzyl alcohol + 4-Methyl-5-(2-phosphoethyl)-thiazole + L-Alanine + AMP + CO2 + H2O + H+ + Diphosphate | cytosol | - | (PKNH_0311200 or PKNH_0211800) and (PKNH_1105900 or PKNH_1267400) | -
Chorismate pyruvate lyase | Chorismate -> 4-Hydroxybenzoate + Pyruvate | cytosol | 4.1.3.40 | - | -
Isochorismate synthase | Chorismate <-> Isochorismate | cytosol | 5.4.4.2 | - | -
2-succinyl-5-enolpyruvyl-6-hydroxy-3-cyclohexene-1-carboxylate synthase | 2-Oxoglutarate + H+ + Isochorismate -> 2-succinyl-5-enolpyruvyl-6-hydroxy-3-cyclohexene-1-carboxylate + CO2 | cytosol | 2.2.1.9 | - | -
2-succinyl-6-hydroxy-2,4-cyclohexadiene 1-carboxylate synthase | 2-succinyl-5-enolpyruvyl-6-hydroxy-3-cyclohexene-1-carboxylate -> 2-Succinyl-6-hydroxy-2,4-cyclohexadiene-1-carboxylate + Pyruvate | cytosol | 4.2.99.20 | - | -
O-succinylbenzoate-CoA synthase | 2-Succinyl-6-hydroxy-2,4-cyclohexadiene-1-carboxylate -> H2O + O-Succinylbenzoate | cytosol | 4.2.1.113 | - | -
O-succinylbenzoate-CoA ligase | ATP + CoA + O-Succinylbenzoate -> AMP + Diphosphate + O-Succinylbenzoyl-CoA | cytosol | 6.2.1.26 | - | -
1,4-dihydroxy-2-napthoyl-CoA synthase | H+ + O-Succinylbenzoyl-CoA -> 1,4-dihydroxy-2-napthoyl-CoA + H2O | cytosol | - | - | -
1,4-dihydroxy-2-napthoyl-CoA thioesterase | 1,4-dihydroxy-2-napthoyl-CoA + H2O -> CoA + 1,4-Dihydroxy-2-naphthoate + H+ | cytosol | - | - | -
Isopentenyl-diphosphate D-isomerase | Isopentenyl diphosphate <-> Dimethylallyl diphosphate | cytosol | 5.3.3.2 | - | -
Dimethylallyltranstransferase | Dimethylallyl diphosphate + Isopentenyl diphosphate -> Geranyl diphosphate + Diphosphate | cytosol | 2.5.1.1 | PKNH_0926500 | -
Geranyltranstransferase | Geranyl diphosphate + Isopentenyl diphosphate -> Farnesyl diphosphate + Diphosphate | cytosol | 2.5.1.10 | PKNH_0926500 | -
Pyridoxal 5-phosphate synthase | Glyceraldehyde 3-phosphate + L-Glutamine + D-Ribulose 5-phosphate <-> L-Glutamate + 3 H2O + H+ + Phosphate + Pyridoxal 5'-phosphate | cytosol | 4.3.3.6 | PKNH_0913900 and PKNH_1129000 | -
Gamma-glutamylcysteine synthetase | ATP + L-Cysteine + L-Glutamate -> ADP + Gamma-L-Glutamyl-L-cysteine + H+ + Phosphate | cytosol | 6.3.2.2 | PKNH_0716900 | -
Glutathione synthetase | ATP + Gamma-L-Glutamyl-L-cysteine + Glycine -> ADP + Reduced glutathione + H+ + Phosphate | cytosol | 6.3.2.3 | PKNH_0111100 or PKNH_1021400 | -
Pyridoxal 5-phosphate phosphatase | H2O + Pyridoxal 5'-phosphate -> Phosphate + Pyridoxal | cytosol | 3.1.3.74 | PKNH_1424000 or PKNH_0505100 | -
Pyridoxal kinase | ATP + Pyridoxal -> ADP + H+ + Pyridoxal 5'-phosphate | cytosol | 2.7.1.35 | PKNH_1134000 | -
4-amino-4-deoxychorismate synthase | Chorismate + L-Glutamine -> 4-amino-4-deoxychorismate + L-Glutamate | cytosol | 2.6.1.85 | PKNH_0720400 | -
4-aminobenzoate synthase | 4-amino-4-deoxychorismate -> 4-Aminobenzoate + H+ + Pyruvate | cytosol | 4.1.3.38 | PKNH_1223400 | -
Hypothetical enyme | H2O + Pyridoxamine 5'-phosphate -> Phosphate + Pyridoxamine | cytosol | 3.1.3.74 | PKNH_1424000 | -
Pyridoxamine kinase | ATP + Pyridoxamine -> ADP + H+ + Pyridoxamine 5'-phosphate | cytosol | 2.7.1.35 | PKNH_1134000 | -
Pyridoxamine 5'-phosphate oxidase | H2O + O2 + Pyridoxamine 5'-phosphate -> Hydrogen peroxide + Ammonium + Pyridoxal 5'-phosphate | cytosol | 1.4.3.5 | PKNH_1222100 | -
Pyridoxine kinase | ATP + Pyridoxine -> ADP + H+ + Pyridoxine 5'-phosphate | cytosol | 2.7.1.35 | PKNH_1134000 | -
Pyridoxine 5'-phosphate oxidase | O2 + Pyridoxine 5'-phosphate -> Hydrogen peroxide + Pyridoxal 5'-phosphate | cytosol | 1.4.3.5 | PKNH_1222100 | -
Pyridoxine 5-phosphate phosphatase | H2O + Pyridoxine 5'-phosphate -> Phosphate + Pyridoxine | cytosol | 3.1.3.74 | PKNH_1424000 | -

Subsystem: Cofactor and Prosthetic Group Biosynthesis